Organism: Caulobacter segnis ATCC 21756
Source: RegPrecise 3
Regulator type: Transcription factor
Regulation mode: repressor
Size: 30 genes in 19 operons
Method: comparative genomics reconstruction; positions are relative to the first gene's start codon

Regulated operons:
- fadA. Site: ATTCAAACTAATGTTTTAAC at -34 (score 5.1). Genes: fadA (Cseg_0226): 3-ketoacyl-CoA thiolase (EC 2.3.1.16) @ Acetyl-CoA acetyltransferase (EC 2.3.1.9).
- fadB-fadD. Sites: ACTGAAACTATCGTTCGAAT at -166 (score 4.8); TCTCAAACGGTTGTTCAAGC at -52 (score 4.8). Genes: fadB (Cseg_0771): Enoyl-CoA hydratase (EC 4.2.1.17) / 3-hydroxyacyl-CoA dehydrogenase (EC 1.1.1.35) / 3-hydroxybutyryl-CoA epimerase (EC 5.1.2.3); fadD (Cseg_0772): Long-chain-fatty-acid--CoA ligase (EC 6.2.1.3).
- Cseg_0869. Site: CGACGAACGCGCGTTTGACG at -68 (score 4.8). Genes: Cseg_0869: Bll1370 protein.
- Cseg_3639. Site: ATTCAAACAAACGTTTAGGG at -28 (score 5.3). Genes: Cseg_3639: Oxidoreductase, short-chain dehydrogenase/reductase family.
- Cseg_1354. Site: ATCCGAACAACCGTTCGAAA at -28 (score 5.2). Genes: Cseg_1354: Bll6692 protein.
- Cseg_1384-Cseg_1383-Cseg_1382. Site: CGGCGAACGAGCGTTTGAAT at -113 (score 5). Genes: Cseg_1384: Acyl-CoA dehydrogenase family protein; Cseg_1383: DSBA oxidoreductase; Cseg_1382: Acyl-CoA dehydrogenase family protein.
- Cseg_0190-phhB. Site: CCTCAAACAATTGTTTGAGG at -27 (score 5.6). Genes: Cseg_0190: HAD-superfamily hydrolase; phhB (Cseg_0191): Pterin-4-alpha-carbinolamine dehydratase (EC 4.2.1.96).
- Cseg_0192. Site: ATTCAAACTCGCGTTTGAAT at -40 (score 5.6). Genes: Cseg_0192: 2,5-dichloro-2,5-cyclohexadiene-1,4-diol dehydrogenase.
- echH. Site: GGTCATACGATCGTTTGAAA at -45 (score 5.4). Genes: echH (Cseg_3348): Enoyl-CoA hydratase [valine degradation] (EC 4.2.1.17).
- paaI-Cseg_0615. Site: TTTCAAACGATCGTTAGCCT at -26 (score 5.1). Genes: paaI (Cseg_0614): Phenylacetic acid degradation protein paaI; Cseg_0615: alpha/beta hydrolase fold protein.
- Cseg_2255-Cseg_2254-Cseg_2253. Site: CCCCCAACGATCGTTTGAAT at -30 (score 4.9). Genes: Cseg_2255: acetyl-CoA acetyltransferase; Cseg_2254: phosphoglycerate mutase family protein; Cseg_2253: YjeF protein, function unknown.
- Cseg_1333-fadL. Site: AACCAAACACGCGTTTGAGG at -31 (score 5.1). Genes: Cseg_1333: Oxidoreductase, short chain dehydrogenase/reductase family; fadL (Cseg_1332): Long-chain fatty acid transport protein.
- Cseg_3353. Site: ATCCAAACAAATGTTTGGGA at -31 (score 5.3). Genes: Cseg_3353: aldehyde dehydrogenase.
- Cseg_3655. Sites: AAGAAAACAATTGTTTGGCT at -52 (score 4.9); CTTAAAACACCTGTTTGGCC at -34 (score 5.2). Genes: Cseg_3655: Methylsuccinyl-CoA dehydrogenase, predicted by (Erb et al, 2007).
- acdH. Site: CTTCAAACAAGTGTTTGACA at -46 (score 5.9). Genes: acdH (Cseg_3689): Acyl-CoA dehydrogenase (EC 1.3.99.3).
- Cseg_1597-Cseg_1598. Site: TTCCAAACGGTCGTTCGACC at -87 (score 5.2). Genes: Cseg_1597: Acyl-CoA dehydrogenase, long-chain specific (EC 1.3.99.13); Cseg_1598: Acyl-CoA dehydrogenase family protein.
- Cseg_2635-Cseg_2634-fabL. Site: TGTCAAACGAGTGTTCGGGA at -27 (score 5.1). Genes: Cseg_2635: Beta-lactamase class C and other penicillin binding proteins; Cseg_2634: NADP-dependent quinone oxidoreductase, putative; fabL (Cseg_2633): ENOYL-[ACYL-CARRIER-PROTEIN] REDUCTASE (fabL) (NADPH) (EC 1.3.1.9).
- Cseg_0314. Site: CTTCAAACAAGCGTTCAAGA at -39 (score 5.3). Genes: Cseg_0314: Short-chain dehydrogenase/reductase SDR.
- Cseg_3758. Site: GTCAAAACAGATGTTTGACA at -64 (score 5.2). Genes: Cseg_3758: Acyl-CoA dehydrogenase, short-chain specific (EC 1.3.99.2).

Regulon: PsrA regulon
Biological process: Fatty acid degradation
Effector: Oleate
Regulator family: TetR
Regulator locus tag: Cseg_1350
Regulog: PsrA - Caulobacterales
